# Transferred to 3.6.1.9
EC 3.6.1.19
Class: Hydrolases > Acting on acid anhydrides > In phosphorus-containing anhydrides

Comment
* Transferred entry: nucleoside-triphosphate diphosphatase. Now EC 3.6.1.9, nucleotide diphosphatase

History
* EC 3.6.1.19 created 1972, deleted 2016
